AT3G56920, putative S-acyltransferase (Arabidopsis thaliana)
============================================================

Lipid-related gene in the LIPID MAPS Proteome Database (LMP011027). Gene ID 824859. UniProt B3DN87.

Alternate names: putative S-acyltransferase
EC Number: 2.3.1.225
Catalytic Activity: Palmitoyl-CoA + [protein]-L-cysteine = [protein]-S-palmitoyl-L-cysteine + CoA.
Function: Palmitoyl acyltransferase. {ECO:0000250}.
Similarity: Belongs to the DHHC palmitoyltransferase family. {ECO:0000305}.
Similarity: Contains 1 DHHC-type zinc finger. {ECO:0000255 PROSITE-ProRule:PRU00067}.
Subcellular Location: Endosome membrane {ECO:0000305}; Multi-pass membrane protein {ECO:0000305}.
GO function: protein-cysteine S-palmitoyltransferase activity (IEA); zinc ion binding (IEA)
GO component: endosome (IEA); integral component of membrane (IEA)
Domains: Zinc finger, DHHC-type, palmitoyltransferase